LPS lipid A biosynthesis in Rickettsia bellii (strain OSU 85-389)

Class: Bacterial outer membrane biogenesis

Member: Lipid-A-disaccharide synthase, gene lpxB (A1I_05190), UniProt A8GU85, EC 2.4.1.182
  a lipid X + a UDP-2-N,3-O-bis[(3R)-3-hydroxyacyl]-alpha-D-glucosamine = a lipid A disaccharide + UDP + H(+) [RHEA:67828]
  Function: Condensation of UDP-2,3-diacylglucosamine and 2,3-diacylglucosamine-1-phosphate to form lipid A disaccharide, a precursor of lipid A, a phosphorylated glycolipid that anchors the lipopolysaccharide to the outer membrane of the cell.
  Evidence for the pathway: by sequence model
